Curated chemical-gene interactions, Comparative Toxicogenomics Database
Organism: organism not stated

Effects on cell and tissue processes:
- the compound results in decreased viral entry into host cell, in Cell Line (PMID 25666761)

Compound: N-pip-phenylalanine-homophenylalanine-vinyl sulfone phenyl (MeSH C487484)
